Type: protein
Organism: Homo sapiens

Targets:
[this protein] up-regulates the activity of GNA15 by binding. PMID 37742189
[this protein] up-regulates the activity of GNAI1 by binding. PMID 31160049
[this protein] up-regulates the activity of GNAI3 by binding. PMID 31160049
[this protein] up-regulates the activity of GNAO1 by binding. PMID 37742189

Regulator: SSTR3
Identifier: P32745
Protein name: Somatostatin receptor type 3